MNXR196360: UDP-N-acetyl-alpha-D-galactosamine:N-acetyl-alpha-D-galactosaminyl-diphospho-ditrans,octacis-undecaprenol alpha-1,3-N-acetyl-D-galactosyltransferase

Reaction: UDP-N-acetyl-alpha-D-galactosamine + N-Acetyl-alpha-D-galactosaminyl-diphospho-ditrans,octacis-undecaprenol = UDP + alpha-D-GalNAc-(1->3)-alpha-D-GalNAc-diphospho-ditrans,octacis-undecaprenol + H(+)
Mass and charge balanced.
Compounds:
- UDP-N-acetyl-alpha-D-galactosamine (MNXM1100890; chebi:67138), C17H25N3O17P2, charge -2, SMILES CC(=O)N[C@H]1[C@@H](OP(=O)([O-])OP(=O)([O-])OC[C@H]2O[C@@H](N3C=CC(=O)NC3=O)[C@H](O)[C@@H]2O)O[C@H](CO)[C@H](O)[C@@H]1O
- N-Acetyl-alpha-D-galactosaminyl-diphospho-ditrans,octacis-undecaprenol (MNXM1368154; keggC:C20620), C63H105NO12P2, charge 0, SMILES CC(=O)N[C@H]1[C@@H](OP(=O)(O)OP(=O)(O)OC/C=C(/C)CC/C=C(/C)CC/C=C(/C)CC/C=C(/C)CC/C=C(/C)CC/C=C(/C)CC/C=C(/C)CC/C=C(/C)CC/C=C(\C)CC/C=C(\C)CCC=C(C)C)O[C@H](CO)[C@H](O)[C@@H]1O
- UDP (MNXM1102128; chebi:58223), C9H11N2O12P2, charge -3, SMILES O=C1C=CN([C@@H]2O[C@H](COP(=O)([O-])OP(=O)([O-])[O-])[C@@H](O)[C@H]2O)C(=O)N1
- alpha-D-GalNAc-(1->3)-alpha-D-GalNAc-diphospho-ditrans,octacis-undecaprenol (MNXM1368164; keggC:C20621), C71H118N2O17P2, charge 0, SMILES CC(=O)N[C@H]1[C@@H](O[C@H]2[C@@H](O)[C@@H](CO)O[C@H](OP(=O)(O)OP(=O)(O)OC/C=C(/C)CC/C=C(/C)CC/C=C(/C)CC/C=C(/C)CC/C=C(/C)CC/C=C(/C)CC/C=C(/C)CC/C=C(/C)CC/C=C(\C)CC/C=C(\C)CCC=C(C)C)[C@@H]2NC(C)=O)O[C@H](CO)[C@H](O)[C@@H]1O
- H(+) (MNXM1; mnx:PROTON), H, charge 1, SMILES [H+]
EC numbers: 2.4.1.306 (UDP-GalNAc:alpha-D-GalNAc-diphosphoundecaprenol alpha-1,3-N-acetylgalactosaminyltransferase)

The same reaction in each source database:
- KEGG R10435 (UDP-N-acetyl-alpha-D-galactosamine:N-acetyl-alpha-D-galactosaminyl-diphospho-ditrans,octacis-undecaprenol alpha-1,3-N-acetyl-D-galactosyltransferase): UDP-N-acetyl-D-galactosamine + N-Acetyl-alpha-D-galactosaminyl-diphospho-ditrans,octacis-undecaprenol <=> UDP + alpha-D-GalNAc-(1->3)-alpha-D-GalNAc-diphospho-ditrans,octacis-undecaprenol
